The PTS Lactose-N,N'-Diacetylchitobiose-β-glucoside (Lac) Family (TC 4.A.3)
============================================================

Transporter Classification Database family. Class 4: Group Translocators; subclass 4.A: Phosphotransfer-driven Group Translocators. Superfamily: PTS-GFL Superfamily.

The Lac family includes several sequenced lactose (β-galactoside) porters of Gram-positive bacteria as well as the E. coli and Borrelia burgdorferi N,N'-diacetylchitobiose (Chb) porters. The former can transport aromatic β-glucosides and cellobiose as well as the chitin disaccharide, Chb. However, only Chb induces expression of the chb operon. While the Lac porters consist of two polypeptide chains (IIA and IICB), the Chb porters of E. coli and B. burgdorferi consist of three (IIA, IIB and IIC). In E. coli, the IIAChb protein has been shown to form a stable dimer both when phosphorylated and when unphosphorylated. The IIC domains of these permeases are believed to have a uniform topology with 10 TMSs (Cao et al. 2011; Vastermark and Saier 2016). In E. coli, the IIBChb is a monomer. Two IIBChb monomers associate with the IIAChb dimer. The structure of the IIB domain of the Chb porter has been determined both by NMR and by x-ray crystallography. It exhibits an α/β doubly wound superfold. This is different from the structure of the IIBGlc and IIBMan domains. IIBSgc, believed to function in pentose transport, is homologous to IIBLac and IIBChb. In B. subtilis, a PTS porter similar to the Chb porter of E. coli is believed to transport lichenan (a β-1,3;1,4 glucan) degradation products, oligosaccharides of 2-4 glucose units. The B. burgdorferi system is more similar to the Bacillus Lic system than the E. coli Chb system. The IIC domains of members of the Lac family are all more similar to each other than they are to those of the Glc, Bgl, Fru and Mtl families.